iCN718: Selenoamino acid metabolism
Organism: Acinetobacter baumannii AYE
7 reactions and 8 genes.

1. Se-Adenosylselenohomocysteine hydrolase, EC 3.3.1.1
   H2O + Se-Adenosylselenohomocysteine → Adenosine + Selenohomocysteine  (cytosol)

2. Se-Adenosylselenohomocysteine hydrolase, EC 3.3.1.1
   H2O + Se-Adenosylselenohomocysteine ⇌ Adenosine + H+ + Selenohomocysteine  (cytosol)
   Genes: ABAYE_RS06155

3. Selenocystathionine L-homocysteine-lyase (deaminating), cytosol, EC 4.4.1.8
   H2O + Selenocystathionine → H+ + Ammonium + Pyruvate + Selenohomocysteine  (cytosol)
   Genes: ABAYE_RS02540

4. Selenate adenylyltransferase, EC 2.7.7.4
   ATP C10H12N5O13P3 + H+ + Selenate ⇌ Adenylylselenate + Diphosphate  (cytosol)
   Genes: ABAYE_RS13930 and ABAYE_RS13935

5. Selenomethionine adenosyltransferase, EC 2.5.1.6
   ATP C10H12N5O13P3 + H2O + Selenomethionine → Phosphate + Diphosphate + Se-Adenosylselenomethionine  (cytosol)
   Genes: ABAYE_RS10800

6. O3-Acetyl-L-serine acetate-lyase (adding hydrogen sulfide), cytosol, EC 2.5.1.47
   O-Acetyl-L-serine + Selenide → Acetate + 2 H+ + Selenocysteine  (cytosol)
   Genes: ABAYE_RS15880 or ABAYE_RS18340

7. Selenocysteine lyase (nadph)
   NADPH + Selenocysteine ⇌ L-Alanine + NADP+ + Selenide  (cytosol)
   Genes: ABAYE_RS11400

Genes: ABAYE_RS02540, ABAYE_RS13930, ABAYE_RS13935, ABAYE_RS10800, ABAYE_RS15880, ABAYE_RS18340, ABAYE_RS06155, ABAYE_RS11400